Equation: L-anticapsin + L-alanine + ATP = bacilysin + ADP + phosphate + H(+)
Left side:
- L-anticapsin [anticapsin zwitterion]: CHEBI:84310; formula C9H13NO4, charge 0; SMILES [NH3+][C@@H](C[C@@H]1CCC(=O)[C@@H]2O[C@H]12)C(=O)[O-]
- L-alanine [L-alanine zwitterion]: CHEBI:57972; formula C3H7NO2, charge 0; SMILES C[C@H]([NH3+])C(=O)[O-]
- ATP [ATP(4−)]: CHEBI:30616; formula C10H12N5O13P3, charge -4; SMILES Nc1ncnc2c1ncn2[C@@H]1O[C@H](COP(=O)([O-])OP(=O)([O-])OP(=O)([O-])[O-])[C@@H](O)[C@H]1O
Right side:
- bacilysin [bacilysin zwitterion]: CHEBI:84311; formula C12H18N2O5, charge 0; SMILES C[C@H]([NH3+])C(=O)N[C@@H](C[C@@H]1CCC(=O)[C@@H]2O[C@H]12)C(=O)[O-]
- ADP [ADP(3−)]: CHEBI:456216; formula C10H12N5O10P2, charge -3; SMILES Nc1ncnc2c1ncn2[C@@H]1O[C@H](COP(=O)([O-])OP(=O)([O-])[O-])[C@@H](O)[C@H]1O
- phosphate [hydrogenphosphate]: CHEBI:43474; formula HO4P, charge -2; SMILES O=P([O-])([O-])O
- H(+) [hydron]: CHEBI:15378; formula H, charge 1; SMILES [H+]
Reaction SMILES (left to right): [NH3+][C@@H](C[C@@H]1CCC(=O)[C@@H]2O[C@H]12)C(=O)[O-].C[C@H]([NH3+])C(=O)[O-].NC1=NC=NC2=C1N=CN2[C@@H]1O[C@H](COP(=O)([O-])OP(=O)([O-])OP(=O)([O-])[O-])[C@@H](O)[C@H]1O>>C[C@H]([NH3+])C(=O)N[C@@H](C[C@@H]1CCC(=O)[C@@H]2O[C@H]12)C(=O)[O-].NC1=NC=NC2=C1N=CN2[C@@H]1O[C@H](COP(=O)([O-])OP(=O)([O-])[O-])[C@@H](O)[C@H]1O.O=P([O-])([O-])O.[H+]
Status: approved, chemically balanced.

Enzymes curated in Swiss-Prot (3 proteins, 3 organisms):
- Bacillus subtilis (strain 168): bacD (P39641; experimental; PMID:16030213, PMID:22407814, PMID:23317005, PMID:24702628)
- Bacillus amyloliquefaciens (Bacillus velezensis): bacD (Q8KWS8; by similarity)
- Bacillus subtilis: bacD (Q8KWT3; by similarity)

Literature: PMID:24702628, PMID:23317005, PMID:16030213, PMID:22407814

Enzyme classification: EC 6.3.2.49, L-alanine--L-anticapsin ligase
Gene Ontology function: GO:0034026 L-amino-acid alpha-ligase activity
Cross-references: MetaCyc RXN-16296; KEGG R11064
Rhea entry RHEA:44332.
